# Hysterical amnesia
Organism: Homo sapiens
Source: DisGeNet, disease

Members (17):
APP, AVP, CSF2, GNAI1, GNAI3, GRP, HRH3, IL1A, IL2, IL6, NGF, PDYN, POMC, PREP, SIGMAR1, TAC1, TRH